Pathway: 7-cyano-7-deazaguanine biosynthesis
Organism: Haemophilus ducreyi (strain 35000HP / ATCC 700724)

Class: Purine metabolism

Member: 7-cyano-7-deazaguanine synthase, gene queC (HD_0558), UniProt Q7VNH6, EC 6.3.4.20
  7-carboxy-7-carbaguanine + NH4(+) + 2 ATP => 7-cyano-7-carbaguanine + 2 AMP + 2 diphosphate + 2 H(+) [RHEA:27982]
  7-carboxy-7-carbaguanine + ATP + H(+) => 7-carboxyadenylyl-7-carbaguanine + diphosphate [RHEA:85175]
  7-carboxyadenylyl-7-carbaguanine + NH4(+) => 7-amido-7-carbaguanine + AMP + 2 H(+) [RHEA:85179]
  7-amido-7-carbaguanine + ATP => 7-iminomethyladenylyl-7-carbaguanine + diphosphate [RHEA:85183]
  7-iminomethyladenylyl-7-carbaguanine => 7-cyano-7-carbaguanine + AMP + H(+) [RHEA:85187]
  Cofactors: Zn(2+)
  Evidence for the pathway: by sequence model
